LacR regulon
Lactobacillus reuteri JCM 1112, RegPrecise 3

Biological process: Lactose utilization
Effector: Lactose
Regulator family: LacI
Regulator locus tag: LAR_1034
Regulog: LacR - Lactobacillaceae
Regulator type: Transcription factor
Regulation mode: repressor
Size: 2 genes in 1 operons
Method: comparative genomics reconstruction; positions are relative to the first gene's start codon

Regulated operons:
- lacS-lacZ. Site: AATATTTACTAAAATTA at -79 (score 5.2). Genes: lacS (LAR_1033): Lactose and galactose permease, GPH translocator family; lacZ (LAR_1032): Beta-galactosidase (EC 3.2.1.23).
